Text mining of the figure suggests these Homo sapiens genes: TOB1, MIR25, RPS6KA1, SMAD4, PTEN, APC, CTNNB1, AURKA, GSK3B, BAX, CCND1

Caption: Processes affecting TOB1 levels and diverse mechanisms underlying TOB1 tumor suppression activity. (A) The level of TOB1 expression is affected by three different mechanisms, including LOH for TOB1 gene in the cancer genome, down-regulation of TOB1 mRNA expression by target microRNAs, and induction of TOB1 protein degradation by cues such as its phosphorylation. miR25 represses TOB1 mRNA expression by binding to its 3′-untranslated region (3′-UTR) directly. TOB1 phosphorylated by MAPKs or RPS6KA undergoes ubiquitination by the ubiquitin ligase, SKP2, resulting in its degradation through the proteasomal pathway; (B) TOB1, a tumor suppressor protein, inhibits cancer cell proliferation, invasion, and metastasis and leads to the induction of apoptosis. In addition to inhibiting the transcription of cell cycle-associated genes in the nucleus, TOB1 physically cooperates with tumor suppressors, SMAD4 or phosphatase, and tensin homolog-10 (PTEN), to produce a yet unknown signal for the degradation of AURKA or AKT, thereby indirectly regulating β-catenin level in the cytosol. Moreover, TOB1 directly interacts with β-catenin in the nucleus, leading to down-regulation of target genes of the TCF/β-catenin complex. TOB1 overexpression induces the reduction of BCL-2 and BCL-XL expression, increment of BAX expression, and caspase-3 activation.
Paper: Transducer of ERBB2.1 (TOB1) as a Tumor Suppressor: A Mechanistic Perspective. Hun Seok Lee, et al. Int J Mol Sci. 2015 Dec;16(12):29815-29828. PMC4691146, F2
Pathway figure: Processes affecting TOB1 levels and diverse mechanisms underlying TOB1 tumor suppression activity
